PTCHD1 Hsap PMID:25134913
GO-CAM causal activity model. Organism: Homo sapiens.
Gene products: PTCHD1

Activities:
1. transcription coactivator activity, enabled by PTCHD1 [direct assay: PMID 25134913]